Data on one enzyme class from the literature (BRENDA) (part 18 of 18)
Reaction: selective cleavage of Arg-/-Thr and then Arg-/-Ile bonds in prothrombin to form thrombin

Enzyme: EC 3.4.21.6: coagulation factor Xa.
Names used:
- FXa belongs to the family of trypsin-like serine proteases; Homo sapiens [Pinto 2010]
- the enzyme belongs to the peptidase family S1, i.e. trypsin family; Homo sapiens, Bos taurus, Camelus bactrianus, Rattus norvegicus, Sus scrofa, Oryctolagus cuniculus, Canis lupus familiaris, Mammalia, Mus musculus [Liang 2003, Rezaie 2000, Monnaie 2000, Kalafatis 2002, Adler 2002, Manithody 2002, Banerjee 2002a, Banerjee 2002b, O'Brien 2003, Studelska 2003, Rezaie 2001, Sperl 2000, Mueller 2002, Venkateswarlu 2002, Majumder 2003, Nishida 2001, Ibrahim 2001, Oliva 2003, Leadley 2001a, Gould 2003, Leadley 2001b, Erb 2002, Heran 2000, Hayashi 2001, Chopin 2000]
- the enzyme belongs to the peptidase family S1, i.e. trypsin family; further papers [Srivastava 2002, Bianchini 2002, Buddai 2002, Harrison 2002, Kalafatis 2003, Brufatto 2003, Chan 2002, Maignan 2000, Verner 2001, Pinto 2001, Choi-Sledeski 2003, Li 2000, Lorentsen 2003, Nar 2001, Pejler 2000, Chu 2001, Chu 2000]
- blood coagulation factor X (zymogen); Homo sapiens [Venkateswarlu 2002]
- blood coagulation factor Xa; Homo sapiens [Studelska 2003, Pinto 2001, Lorentsen 2003, Verhoef 2017]
- clotting factor Xa; Mammalia, Homo sapiens [Chopin 2000, Pryzdial 2016]
- coagulation factor X; Bos taurus [Erb 2002]
- coagulation factor Xa; Homo sapiens, Rattus norvegicus, Sus scrofa, Oryctolagus cuniculus, Canis lupus familiaris [Leadley 2001a, Leadley 2001b, Heran 2000, Nguyen 2014]
- f.Xa; Homo sapiens [O'Brien 2003]
- factor X; Bos taurus [Erb 2002]
- factor X (zymogen); Homo sapiens, Bos taurus [Manithody 2002, Ludeman 2003]
- factor Xa; Homo sapiens, Bos taurus, Camelus bactrianus, Rattus norvegicus, Sus scrofa, Oryctolagus cuniculus, Canis lupus familiaris, Mammalia, Mus musculus, Pseudonaja textilis [Liang 2003, Rezaie 2000, Kalafatis 2002, Banerjee 2002a, Banerjee 2002b, O'Brien 2003, Studelska 2003, Rezaie 2001, Mueller 2002, Majumder 2003, Nishida 2001, Ibrahim 2001, Oliva 2003, Leadley 2001a, Gould 2003, Leadley 2001b, Erb 2002, Heran 2000, Chopin 2000, Srivastava 2002, Bianchini 2002, Buddai 2002, Harrison 2002, Kalafatis 2003, Chan 2002]
- factor Xa; further papers [Maignan 2000, Verner 2001, Pinto 2001, Choi-Sledeski 2003, Nar 2001, Chu 2001, Gould 2005, Shinagawa 2007, Daubie 2006, Fevig 2006, Silva 2006, Norstrom 2006, Gould 2006, Nomura 2007, Rauch 2010, Batista 2010, Perzborn 2010, Quan 2010, Zhao 2009, Zikria 2009, Lang 2009, Weinz 2009, Gettins 2009, Perzborn 2009, Imberti 2009]
- factor Xa; further papers [Gomes 2010, Steffel 2009, de Candia 2009b, Chandrasekaran 2009, Veyrat-Follet 2009, Roser-Jones 2010, Zhang 2010, Chafa 2009, Borensztajn 2010, Konishi 2010, Fadeeva 2010, Hirbawi 2010, Watson 2011, Lee 2010, Kroh 2011, Pinto 2010, Al-Horani 2011, Koklic 2014, Griffiths 2013, Ishihara 2015, Lechtenberg 2013, Ivanciu 2014, Boehm 2013, Bukowska 2013, Hollborn 2012]
- factor Xa; further papers [Al-Sallami 2015, Henry 2014, Koklic 2015, Dhar 2018, Yang 2015, Pryzdial 2016, Verhoef 2017, Gera 2018, Yegneswaran 2015]
- factor Xa (mature enzyme); Homo sapiens, Bos taurus [Manithody 2002, Venkateswarlu 2002, Ludeman 2003]
- Fgl2 protein; Mus musculus [Chan 2002]
- fX; Homo sapiens [Manithody 2002, Venkateswarlu 2002]
- FXa; Homo sapiens, Camelus bactrianus, Rattus norvegicus, Sus scrofa, Oryctolagus cuniculus, Canis lupus familiaris, Mus musculus, Pseudonaja textilis, Bos taurus [Rezaie 2000, Manithody 2002, Studelska 2003, Venkateswarlu 2002, Nishida 2001, Ibrahim 2001, Leadley 2001a, Leadley 2001b, Bianchini 2002, Maignan 2000, Pinto 2001, Choi-Sledeski 2003, Chu 2001, Fevig 2006, Pinto 2006, Nagata 2007, Smallheer 2008, Faure 2007, Borensztajn 2007, Norstrom 2006, Gould 2006, Batista 2010, Zhao 2009, de Candia 2009a, Gan 2009]
- FXa; further papers [Perzborn 2009, de Candia 2009b, Chandrasekaran 2009, Zhang 2010, Young 2011, Yoshikawa 2011, Lee 2010, Kroh 2011, Pinto 2010, Al-Horani 2011, Kim 2010, Koklic 2014, Griffiths 2013, Ishihara 2015, Lechtenberg 2013, Ivanciu 2014, Boehm 2013, Bukowska 2013, Hollborn 2012, Nguyen 2014, Henry 2014, Oe 2016, Koklic 2015, Dhar 2018, Yang 2015]
- FXa; further papers [Ilin 2019, Verhoef 2017, Yegneswaran 2015]
- FXaalpha/beta; Homo sapiens [Pryzdial 2016]
- hXa; Homo sapiens [Kalafatis 2002]
- oscutarin; Oxyuranus scutellatus [Loevgren 2013]
- procoagulant factor X; Mus musculus [Shinagawa 2007]
- prothrombin activator; Tropidechis carinatus, Oxyuranus scutellatus [Loevgren 2013]
- prothrombinase; Homo sapiens, Mus musculus, Bos taurus [Rezaie 2000, Li 2000, Pejler 2000, Boskovic 2004, Orcutt 2004, Bradford 2010, Buddai 2010, Lee 2010, Kroh 2011, Majumder 2011, Kim 2010, Ivanciu 2014]
- prothrombinase (complex consisting of factor Xa and Va); Homo sapiens [Gould 2005]
- trocarin; Tropidechis carinatus [Loevgren 2013]
- Xa; Homo sapiens [Buddai 2002, Al-Sallami 2015]

References:
[Liang 2003] Liang, A.M.; Light, D.R.; Kochanny, M.; Rumennik, G.; Trinh, L.; Lentz, D.; Post, J.; Morser, J.; Snider, M. Discovery and characterization of a potent and selective non-amidine inhibitor of human factor Xa (2003), Biochem. Pharmacol., 65, 1407-1418.
[Rezaie 2000] Rezaie, A.R.; He, X. Sodium binding site of factor Xa: role of sodium in the prothrombinase complex (2000), Biochemistry, 39, 1817-1825.
[Monnaie 2000] Monnaie, D.; Arosio, D.; Griffon, N.; Rose, T.; Rezaie, A.R.; Di Cera, E. Identification of a binding site for quaternary amines in factor Xa (2000), Biochemistry, 39, 5349-5354.
[Kalafatis 2002] Kalafatis, M.; Beck, D.O. Identification of a binding site for blood coagulation factor Xa on the heavy chain of factor Va. Amino acid residues 323-331 of factor V represent an interactive site for activated factor X (2002), Biochemistry, 41, 12715-12728.
[Adler 2002] Adler, M.; Kochanny, M.J.; Ye, B.; Rumennik, G.; Light, D.R.; Biancalana, S.; Whitlow, M. Crystal structures of two potent nonamidine inhibitors bound to factor Xa (2002), Biochemistry, 41, 15514-15523.
[Manithody 2002] Manithody, C.; Yang, L.; Rezaie, A.R. Role of basic residues of the autolysis loop in the catalytic function of factor Xa (2002), Biochemistry, 41, 6780-6788.
[Banerjee 2002a] Banerjee, M.; Drummond, D.C.; Srivastava, A.; Daleke, D.; Lentz, B.R. Specificity of soluble phospholipid binding sites on human factor Xa (2002), Biochemistry, 41, 7751-7762.
[Banerjee 2002b] Banerjee, M.; Majumder, R.; Weinreb, G.; Wang, J.; Lentz, B.R. role of procoagulant lipids in human prothrombin activation. 2. Soluble phosphatidylserine upregulates and directs factor Xa to appropriate peptide bonds in prothrombin (2002), Biochemistry, 41, 950-957.
[O'Brien 2003] O'Brien, L.A.; Stafford, A.R.; Fredenburgh, J.C.; Weitz, J.I. Glycosaminoglycans bind factor Xa in a Ca2+-dependent fashion and modulate its catalytic activity (2003), Biochemistry, 42, 13091-13098.
[Studelska 2003] Studelska, D.R.; McDowell, L.M.; Adler, M.; O'Connor, R.D.; Mehta, A.K.; Guilford, W.J.; Dallas, J.L.; Arnaiz, D.; Light, D.R.; Schaefer, J. Conformation of a bound inhibitor of blood coagulant factor Xa (2003), Biochemistry, 42, 7942-7949.
[Rezaie 2001] Rezaie, A.R.; Yang, L. Probing the molecular basis of factor Xa specificity by mutagenesis of the serpin, antithrombin (2001), Biochim. Biophys. Acta, 1528, 167-176.
[Sperl 2000] Sperl, S.; Bergner, A.; Sturzebecher, J.; Magdolen, V.; Bode, W.; Moroder, L. Urethanyl-3-amidinophenylalanine derivatives as inhibitors of factor Xa. X-ray crystal structure of a trypsin/inhibitor complex and modeling studies (2000), Biol. Chem., 381, 321-329.
[Mueller 2002] Mueller, M.M.; Sperl, S.; Sturzebecher, J.; Bode, W.; Moroder, L. (R)-3-amidinophenylalanine-derived inhibitors of factor Xa with a novel active-site binding mode (2002), Biol. Chem., 383, 1185-1191.
[Venkateswarlu 2002] Venkateswarlu, D.; Perera, L.; Darden, T.; Pedersen, L.G. Structure and dynamics of zymogen human blood coagulation factor X (2002), Biophys. J., 82, 1190-1206.
[Majumder 2003] Majumder, R.; Wang, J.; Lentz, B.R. Effects of water-soluble phosphatidylserine on bovine factor Xa: functional and structural changes plus dimerization (2003), Biophys. J., 84, 1238-1251.
[Nishida 2001] Nishida, H.; Miyazaki, Y.; Kitamura, Y.; Ohashi, M.; Matsusue, T.; Okamoto, A.; Hosaka, Y.; Ohnishi, S.; Mochizuki, H. Synthesis and evaluation of 1-arylsulfonyl-3-piperazinone derivatives as factor Xa inhibitor (2001), Chem. Pharm. Bull., 49, 1237-1244.
[Ibrahim 2001] Ibrahim, M.A.; Ghazy, A.H.M.; Maharem, T.M.; Khalil, M.I. Factor Xa (FXa) inhibitor from the nymphs of the camel tick Hyalomma dromedarii (2001), Comp. Biochem. Physiol. B, 130B, 501-512.
[Oliva 2003] Oliva, M.L.V.; Andrade, S.A.; Juliano, M.A.; Sallai, R.C.; Torquato, R.J.; Sampaio, M.U.; Pott, V.J.; Sampaio, C.A.M. Kinetic characterization of factor Xa binding using a quenched fluorescent substrate based on the reactive site of factor Xa inhibitor from Bauhinia ungulata seeds (2003), Curr. Med. Chem., 10, 1085-1093.
[Leadley 2001a] Leadley, R.J., Jr.; Chi, L.; Porcari, A.R. Non-hemostatic activity of coagulation factor Xa: potential implications for various diseases (2001), Curr. Opin. Pharmacol., 1, 169-175.
[Gould 2003] Gould, W.R.; Leadley, R.J. Recent advances in the discovery and development of direct coagulation factor Xa inhibitors (2003), Curr. Pharm. Des., 9, 2337-2347.
[Leadley 2001b] Leadley, R.J., Jr. Coagulation factor Xa inhibition: biological background and rationale (2001), Curr. Top. Med. Chem., 1, 151-159.
[Erb 2002] Erb, E.M.; Stenflo, J.; Drakenberg, T. Interaction of bovine coagulation factor X and its glutamic-acid-containing fragments with phospholipid membranes. A surface plasmon resonance study (2002), Eur. J. Biochem., 269, 3041-3046.
[Heran 2000] Heran, C.; Morgan, S.; Kasiewski, C.; Bostwick, J.; Bentley, R.; Klein, S.; Chu, V.; Brown, K.; Colussi, D.; Czekaj, M.; Perrone, M.; Leadley, R. Antithrombotic efficacy of RPR208566, a novel factor Xa inhibitor, in a rat model of carotid artery thrombosis (2000), Eur. J. Pharmacol., 389, 201-207.
[Hayashi 2001] Hayashi, M.; Matsuo, A.; Nakamoto, H.; Aisaka, K. Antithrombotic effects of a synthetic inhibitor of activated factor X, JTV-803, in animals (2001), Eur. J. Pharmacol., 412, 61-66.
[Ludeman 2003] Ludeman, J.P.; Pike, R.N.; Bromfield, K.M.; Duggan, P.J.; Cianci, J.; Le Bonniec, B.; Whisstock, J.C.; Bottomley, S.P. Determination of the P'1, P'2 and P'3 subsite-specificity of factor Xa (2003), Int. J. Biochem. Cell Biol., 35, 221-225.
[Chopin 2000] Chopin, V.; Salzet, M.; Baert, J.L.; Vandenbulcke, F.; Sautiere, P.E.; Kerckaert, J.P.; Malecha, J. Therostasin, a novel clotting factor Xa inhibitor from the rhynchobdellid leech, Theromyzon tessulatum (2000), J. Biol. Chem., 275, 32701-32707.
[Srivastava 2002] Srivastava, A.; Wang, J.; Majumder, R.; Rezaie, A.R.; Stenflo, J.; Esmon, C.T.; Lentz, B.R. Localization of phosphatidylserine binding sites to structural domains of factor Xa (2002), J. Biol. Chem., 277, 1855-1863.
[Bianchini 2002] Bianchini, E.P.; Louvain, V.B.; Marque, P.E.; Juliano, M.A.; Juliano, L.; Le Bonniec, B.F. Mapping of the catalytic groove preferences of factor Xa reveals an inadequate selectivity for its macromolecule substrates (2002), J. Biol. Chem., 277, 20527-20534.
[Buddai 2002] Buddai, S.K.; Toulokhonova, L.; Bergum, P.W.; Vlasuk, G.P.; Krishnaswamy, S. Nematode anticoagulant protein c2 reveals a site on factor Xa that is important for macromolecular substrate binding to human prothrombinase (2002), J. Biol. Chem., 277, 26689-26698.
[Harrison 2002] Harrison, L.M.; Nerlinger, A.; Bungiro, R.D.; Cordova, J.L.; Kuzmic, P.; Cappello, M. Molecular characterization of Ancylostoma inhibitors of coagulation factor Xa. Hookworm anticoagulant activity in vitro predicts parasite bloodfeeding in vivo (2002), J. Biol. Chem., 277, 6223-6229.
[Kalafatis 2003] Kalafatis, M.; Beck, D.O.; Mann, K.G. Structural requirements for expression of factor Va activity (2003), J. Biol. Chem., 278, 33550-33561.
[Brufatto 2003] Brufatto, N.; Nesheim, M.E. Analysis of the kinetics of prothrombin activation and evidence that two equilibrating forms of prothrombinase are involved in the process (2003), J. Biol. Chem., 278, 6755-6764.
[Chan 2002] Chan, C.W.; Chan, M.W.; Liu, M.; Fung, L.; Cole, E.H.; Leibowitz, J.L.; Marsden, P.A.; Clark, D.A.; Levy, G.A. Kinetic analysis of a unique direct prothrombinase, fgl2, and identification of a serine residue critical for the prothrombinase activity (2002), J. Immunol., 168, 5170-5177.
[Maignan 2000] Maignan, S.; Guilloteau, J.P.; Pouzieux, S.; Choi-Sledeski, Y.M.; Becker, M.R.; Klein, S.I.; Ewing, W.R.; Pauls, H.W.; Spada, A.P.; Mikol, V. Crystal structures of human factor Xa complexed with potent inhibitors (2000), J. Med. Chem., 43, 3226-3232.
[Verner 2001] Verner, E.; Katz, B.A.; Spencer, J.R.; Allen, D.; Hataye, J.; Hruzewicz, W.; Hui, H.C.; Kolesnikov, A.; Li, Y.; Luong, C.; Martelli, A.; Radika, K.; Rai, R.; She, M.; Shrader, W.; Sprengeler, P.A.; Trapp, S.; Wang, J.; Young, W.B.; Mackman, R.L. Development of serine protease inhibitors displaying a multicentered short 2.3 ANG hydrogen bond binding mode: inhibitors of urokinase-type plasminogen activator and factor Xa (2001), J. Med. Chem., 44, 2753-2771.
[Pinto 2001] Pinto, D.J.; Orwat, M.J.; Wang, S.; Fevig, J.M.; Quan, M.L.; Amparo, E.; Cacciola, J.; Rossi, K.A.; Alexander, R.S.; Smallwood, A.M.; Luettgen, J.M.; Liang, L.; Aungst, B.J.; Wright, M.R.; Knabb, R.M.; Wong, P.C.; Wexler, R.R.; Lam, P.Y. Discovery of 1-[3-(aminomethyl)phenyl]-N-3-fluoro-[2'-(methylsulfonyl)-[1,1'-biphenyl]-4 -yl]-3-(trifluoromethyl)-1H-pyrazole-5-carboxamide (DPC423), a highly potent, selective, and orally bioavailable inhibitor of blood coagulation factor Xa (2001), J. Med. Chem., 44, 566-578.
[Choi-Sledeski 2003] Choi-Sledeski, Y.M.; Kearney, R.; Poli, G.; Pauls, H.; Gardner, C.; Gong, Y.; Becker, M.; Davis, R.; Spada, A.; Liang, G.; Chu, V.; Brown, K.; Collussi, D.; Leadley, R.Jr.; Rebello, S.; Moxey, P.; Morgan, S.; Bentley, R.; Kasiewski, C.; Maignan, S.; Guilloteau, J.P.; Mikol, V. Discovery of an orally efficacious inhibitor of coagulation factor Xa which incorporates a neutral P1 ligand (2003), J. Med. Chem., 46, 681-684.
[Li 2000] Li, Y.; Spencer, F.A.; Ball, S.; Becker, R.C. Inhibition of platelet-dependent prothrombinase activity and thrombin generation by glycoprotein IIb/IIIa receptor-directed antagonists: potential contributing mechanism of benefit in acute coronary syndromes (2000), J. Thromb. Thrombolysis, 10, 69-76.
[Lorentsen 2003] Lorentsen, R.H.; Moller, C.H.; Etzerodt, M.; Thogersen, H.C.; Holtet, T.L. Substrate turnover and inhibitor binding as selection parameters in directed evolution of blood coagulation factor Xa (2003), Org. Biomol. Chem., 1, 1657-1663.
[Nar 2001] Nar, H.; Bauer, M.; Schmid, A.; Stassen, J.M.; Wienen, W.; Priepke, H.W.M.; Kauffmann, I.K.; Ries, U.J.; Hauel, N.H. Structural basis for inhibition promiscuity of dual specific thrombin and factor Xa blood coagulation inhibitors (2001), Structure, 9, 29-37.
[Pejler 2000] Pejler, G.; Lunderius, C.; Tomasini-Johansson, B. Macrophages synthesize factor X and secrete factor X/Xa-containing prothrombinase activity into the surrounding medium (2000), Thromb. Haemost., 84, 429-435.
[Chu 2001] Chu, V.; Brown, K.; Colussi, D.; Gao, J.; Bostwick, J.; Kasiewski, C.; Bentley, R.; Morgan, S.; Guertin, K.; Pauls, H.W.; Gong, Y.; Zulli, A.; Perrone, M.H.; Dunwiddie, C.T.; Leadley, R.J. Pharmacological characterization of a novel factor Xa inhibitor, FXV673 (2001), Thromb. Res., 103, 309-324.
[Chu 2000] Chu, V.; Brown, K.; Colussi, D.; Choi, Y.M.; Green, D.; Pauls, H.W.; Spada, A.P.; Perrone, M.H.; Leadley, R.J.; Dunwiddie, C.T. In vitro characterization of a novel factor Xa inhibitor, RPR 130737 (2000), Thromb. Res., 99, 71-82.
[Gould 2005] Gould, W.R.; Cladera, E.; Harris, M.S.; Zhang, E.; Narasimhan, L.; Thorn, J.M.; Leadley, R.J. Co-crystal structure and inhibition of factor Xa by PD0313052 identifies structurally stabilized active site residues of factor Xa and prothrombinase (2005), Biochemistry, 44, 9280-9289.
[Boskovic 2004] Boskovic, D.S.; Troxler, T.; Krishnaswamy, S. Active site-independent recognition of substrates and product by bovine prothrombinase: a fluorescence resonance energy transfer study (2004), J. Biol. Chem., 279, 20786-20793.
[Orcutt 2004] Orcutt, S.J.; Krishnaswamy, S. Binding of substrate in two conformations to human prothrombinase drives consecutive cleavage at two sites in prothrombin (2004), J. Biol. Chem., 279, 54927-54936.
[Shinagawa 2007] Shinagawa, K.; Martin, J.A.; Ploplis, V.A.; Castellino, F.J. Coagulation factor Xa modulates airway remodeling in a murine model of asthma (2007), Am. J. Respir. Crit. Care Med., 175, 136-143.
[Daubie 2006] Daubie, V.; Cauwenberghs, S.; Senden, N.H.; Pochet, R.; Lindhout, T.; Buurman, W.A.; Heemskerk, J.W. Factor Xa and thrombin evoke additive calcium and proinflammatory responses in endothelial cells subjected to coagulation (2006), Biochim. Biophys. Acta, 1763, 860-869.
[Fevig 2006] Fevig, J.M.; Cacciola, J.; Buriak, J.; Rossi, K.A.; Knabb, R.M.; Luettgen, J.M.; Wong, P.C.; Bai, S.A.; Wexler, R.R.; Lam, P.Y. Preparation of 1-(4-methoxyphenyl)-1H-pyrazolo[4,3-d]pyrimidin-7(6H)-ones as potent, selective and bioavailable inhibitors of coagulation factor Xa (2006), Bioorg. Med. Chem. Lett., 16, 3755-3760.
[Pinto 2006] Pinto, D.J.; Galemmo, R.A.; Quan, M.L.; Orwat, M.J.; Clark, C.; Li, R.; Wells, B.; Woerner, F.; Alexander, R.S.; Rossi, K.A.; Smallwood, A.; Wong, P.C.; Luettgen, J.M.; Rendina, A.R.; Knabb, R.M.; He, K.; Wexler, R.R.; Lam, P.Y. Discovery of potent, efficacious, and orally bioavailable inhibitors of blood coagulation factor Xa with neutral P1 moieties (2006), Bioorg. Med. Chem. Lett., 16, 5584-5589.
[Nagata 2007] Nagata, T.; Yoshino, T.; Haginoya, N.; Yoshikawa, K.; Isobe, Y.; Furugohri, T.; Kanno, H. Cycloalkanediamine derivatives as novel blood coagulation factor Xa inhibitors (2007), Bioorg. Med. Chem. Lett., 17, 4683-4688.
[Smallheer 2008] Smallheer, J.M.; Wang, S.; Laws, M.L.; Nakajima, S.; Hu, Z.; Han, W.; Jacobson, I.; Luettgen, J.M.; Rossi, K.A.; Rendina, A.R.; Knabb, R.M.; Wexler, R.R.; Lam, P.Y.; Quan, M.L. Sulfonamidolactam inhibitors of coagulation factor Xa (2008), Bioorg. Med. Chem. Lett., 18, 2428-2433.
[Silva 2006] Silva, F.P.; Antunes, O.A.; de Alencastro, R.B.; De Simone, S.G. The Na+ binding channel of human coagulation proteases: Novel insights on the structure and allosteric modulation revealed by molecular surface analysis (2006), Biophys. Chem., 119, 282-294.
[Faure 2007] Faure, G.; Gowda, V.T.; Maroun, R.C. Characterization of a human coagulation factor Xa-binding site on Viperidae snake venom phospholipases A2 by affinity binding studies and molecular bioinformatics (2007), BMC Struct. Biol., 7, 82.
[Borensztajn 2007] Borensztajn, K.S.; Bijlsma, M.F.; Groot, A.P.; Brueggemann, L.W.; Versteeg, H.H.; Reitsma, P.H.; Peppelenbosch, M.P.; Spek, C.A. Coagulation factor Xa drives tumor cells into apoptosis through BH3-only protein Bim up-regulation (2007), Exp. Cell Res., 313, 2622-2633.
[Norstrom 2006] Norstrom, E.A.; Tran, S.; Steen, M.; Dahlbaeck, B. Effects of factor Xa and protein S on the individual activated protein C-mediated cleavages of coagulation factor Va (2006), J. Biol. Chem., 281, 31486-31494.
[Gould 2006] Gould, W.R.; McClanahan, T.B.; Welch, K.M.; Baxi, S.M.; Saiya-Cork, K.; Chi, L.; Johnson, T.R.; Leadley, R.J. Inhibitors of blood coagulation factors Xa and IIa synergize to reduce thrombus weight and thrombin generation in vivo and in vitro (2006), J. Thromb. Haemost., 4, 834-841.
[Nomura 2007] Nomura, K.; Liu, N.; Nagai, K.; Hasegawa, T.; Kobayashi, I.; Nogaki, F.; Tanaka, M.; Arai, H.; Fukatsu, A.; Kita, T.; Ono, T. Roles of coagulation pathway and factor Xa in rat mesangioproliferative glomerulonephritis (2007), Lab. Invest., 87, 150-160.
[Rauch 2010] Rauch, U. Rivaroxaban - once daily, oral, direct factor Xa inhibition compared with vitamin K antagonism for prevention of stroke and embolism trial in atrial fibrillation: rationale and design of the ROCKET AF study (2010), Am. Heart J., 159, 340-347.e1.
[Batista 2010] Batista, I.F.; Ramos, O.H.; Ventura, J.S.; Junqueira-de-Azevedo, I.L.; Ho, P.L.; Chudzinski-Tavassi, A.M. A new factor Xa inhibitor from Amblyomma cajennense with a unique domain composition (2010), Arch. Biochem. Biophys., 493, 151-156.
[Perzborn 2010] Perzborn, E.; Roehrig, S.; Straub, A.; Kubitza, D.; Mueck, W.; Laux, V. Rivaroxaban: a new oral factor Xa inhibitor (2010), Arterioscler. Thromb. Vasc. Biol., 30, 376-381.
[Quan 2010] Quan, M.L.; Pinto, D.J.; Rossi, K.A.; Sheriff, S.; Alexander, R.S.; Amparo, E.; Kish, K.; Knabb, R.M.; Luettgen, J.M.; Morin, P.; Smallwood, A.; Woerner, F.J.; Wexler, R.R. Phenyltriazolinones as potent factor Xa inhibitors (2010), Bioorg. Med. Chem. Lett., 20, 1373-1377.
[Zhao 2009] Zhao, X.; Sun, P.; Zhou, Y.; Liu, Y.; Zhang, H.; Mueck, W.; Kubitza, D.; Bauer, R.J.; Zhang, H.; Cui, Y. Safety, pharmacokinetics and pharmacodynamics of single/multiple doses of the oral, direct factor Xa inhibitor rivaroxaban in healthy Chinese subjects (2009), Br. J. Clin. Pharmacol., 68, 77-88.
[Zikria 2009] Zikria, J.C.; Ansell, J. Oral anticoagulation with factor Xa and thrombin inhibitors: on the threshold of change (2009), Curr. Opin. Hematol., 16, 347-356.
[Lang 2009] Lang, D.; Freudenberger, C.; Weinz, C. In vitro metabolism of rivaroxaban, an oral, direct factor Xa inhibitor, in liver microsomes and hepatocytes of rats, dogs, and humans (2009), Drug Metab. Dispos., 37, 1046-1055.
[Weinz 2009] Weinz, C.; Schwarz, T.; Kubitza, D.; Mueck, W.; Lang, D. Metabolism and excretion of rivaroxaban, an oral, direct factor Xa inhibitor, in rats, dogs, and humans (2009), Drug Metab. Dispos., 37, 1056-1064.
[de Candia 2009a] de Candia, M.; Lopopolo, G.; Altomare, C. Novel factor Xa inhibitors: a patent review (2009), Expert Opin. Ther. Pat., 19, 1535-1580.
[Gan 2009] Gan, W.; Deng, L.; Yang, C.; He, Q.; Hu, J.; Yin, H.; Jin, X.; Lu, C.; Wu, Y.; Peng, L. An anticoagulant peptide from the human hookworm, Ancylostoma duodenale that inhibits coagulation factors Xa and XIa (2009), FEBS Lett., 583, 1976-1980.
[Gettins 2009] Gettins, P.G.; Olson, S.T. Activation of antithrombin as a factor IXa and Xa inhibitor involves mitigation of repression rather than positive enhancement (2009), FEBS Lett., 583, 3397-3400.
[Perzborn 2009] Perzborn, E. Factor Xa inhibitors - new anticoagulants for secondary haemostasis (2009), Hamostaseologie, 29, 260-267.
[Imberti 2009] Imberti, D.; DallAsta, C.; Pierfranceschi, M.G. Oral factor Xa inhibitors for thromboprophylaxis in major orthopedic surgery: a review (2009), Intern. Emerg. Med., 4, 471-477.
[Bradford 2010] Bradford, H.N.; Micucci, J.A.; Krishnaswamy, S. Regulated cleavage of prothrombin by prothrombinase: repositioning a cleavage site reveals the unique kinetic behavior of the action of prothrombinase on its compound substrate (2010), J. Biol. Chem., 285, 328-338.
[Buddai 2010] Buddai, S.K.; Layzer, J.M.; Lu, G.; Rusconi, C.P.; Sullenger, B.A.; Monroe, D.M.; Krishnaswamy, S. An anticoagulant RNA aptamer that inhibits proteinase-cofactor interactions within prothrombinase (2010), J. Biol. Chem., 285, 5212-5223.
[Gomes 2010] Gomes, A.M.; Kozlowski, E.O.; Pomin, V.H.; de Barros, C.M.; Zaganeli, J.L.; Pavao, M.S. Unique extracellular matrix heparan sulfate from the bivalve Nodipecten nodosus (Linnaeus, 1758) safely inhibits arterial thrombosis after photochemically induced endothelial lesion (2010), J. Biol. Chem., 285, 7312-7323.
[Steffel 2009] Steffel, J.; Luescher, T.F. Novel anticoagulants in clinical development: focus on factor Xa and direct thrombin inhibitors (2009), J. Cardiovasc. Med., 10, 616-623.
[de Candia 2009b] de Candia, M.; Liantonio, F.; Carotti, A.; De Cristofaro, R.; Altomare, C. Fluorinated benzyloxyphenyl piperidine-4-carboxamides with dual function against thrombosis: inhibitors of factor Xa and platelet aggregation (2009), J. Med. Chem., 52, 1018-1028.
[Chandrasekaran 2009] Chandrasekaran, V.; Lee, C.J.; Lin, P.; Duke, R.E.; Pedersen, L.G. A computational modeling and molecular dynamics study of the Michaelis complex of human protein Z-dependent protease inhibitor (ZPI) and factor Xa (FXa) (2009), J. Mol. Model., 15, 897-911.
[Veyrat-Follet 2009] Veyrat-Follet, C.; Vivier, N.; Trellu, M.; Dubruc, C.; Sanderink, G.J. The pharmacokinetics of idraparinux, a long-acting indirect factor Xa inhibitor: population pharmacokinetic analysis from phase III clinical trials (2009), J. Thromb. Haemost., 7, 559-565.
[Roser-Jones 2010] Roser-Jones, C.; Becker, R.C. Apixaban: an emerging oral factor Xa inhibitor (2010), J. Thromb. Thrombolysis, 29, 141-146.
[Zhang 2010] Zhang, D.; He, K.; Raghavan, N.; Wang, L.; Crain, E.J.; He, B.; Xin, B.; Luettgen, J.M.; Wong, P.C. Metabolism, pharmacokinetics and pharmacodynamics of the factor Xa inhibitor apixaban in rabbits (2010), J. Thromb. Thrombolysis, 29, 70-80.
[Chafa 2009] Chafa, O.; Tagzirt, M.; Tapon-Bretaudiere, J.; Reghis, A.; Fischer, A.M.; LeBonniec, B.F. Characterization of a homozygous Gly11Val mutation in the Gla domain of coagulation factor X (2009), Thromb. Res., 124, 144-148.
[Borensztajn 2010] Borensztajn, K.; Peppelenbosch, M.P.; Spek, C.A. Coagulation Factor Xa inhibits cancer cell migration via LIMK1-mediated cofilin inactivation (2010), Thromb. Res., 125, e323-e328.
[Konishi 2010] Konishi, N.; Hiroe, K.; Kawamura, M. Synergistic effect of a factor Xa inhibitor, TAK-442, and antiplatelet agents on whole blood coagulation and arterial thrombosis in rats (2010), Thromb. Res., 126, 124-129.
[Fadeeva 2010] Fadeeva, O.A.; Panteleev, M.A.; Karamzin, S.S.; Balandina, A.N.; Smirnov, I.V.; Ataullakhanov, F.I. Thromboplastin immobilized on polystyrene surface exhibits kinetic characteristics close to those for the native protein and activates in vitro blood coagulation similarly to thromboplastin on fibroblasts (2010), Biochemistry (Moscow), 75, 734-743.
[Hirbawi 2010] Hirbawi, J.; Vaughn, J.L.; Bukys, M.A.; Vos, H.L.; Kalafatis, M. Contribution of amino acid region 659-663 of Factor Va heavy chain to the activity of factor Xa within prothrombinase (2010), Biochemistry, 49, 8520-8534.
[Young 2011] Young, R.J.; Adams, C.; Blows, M.; Brown, D.; Burns-Kurtis, C.L.; Chan, C.; Chaudry, L.; Convery, M.A.; Davies, D.E.; Exall, A.M.; Foster, G.; Harling, J.D.; Hortense, E.; Irvine, S.; Irving, W.R.; Jackson, S.; Kleanthous, S.; Pateman, A.J.; Patikis, A.N.; Roethka, T.J.; Senger, S.; Stelman, G.J.; Toomey, J.R. Structure and property based design of factor Xa inhibitors: pyrrolidin-2-ones with aminoindane and phenylpyrrolidine P4 motifs (2011), Bioorg. Med. Chem. Lett., 21, 1582-1587.
[Watson 2011] Watson, N.S.; Adams, C.; Belton, D.; Brown, D.; Burns-Kurtis, C.L.; Chaudry, L.; Chan, C.; Convery, M.A.; Davies, D.E.; Exall, A.M.; Harling, J.D.; Irvine, S.; Irving, W.R.; Kleanthous, S.; McLay, I.M.; Pateman, A.J.; Patikis, A.N.; Roethke, T.J.; Senger, S.; Stelman, G.J.; Toomey, J.R.; West, R.I.; Whittaker, C. The discovery of potent and long-acting oral factor Xa inhibitors with tetrahydroisoquinoline and benzazepine P4 motifs (2011), Bioorg. Med. Chem. Lett., 21, 1588-1592.
[Yoshikawa 2011] Yoshikawa, K.; Yoshino, T.; Yokomizo, Y.; Uoto, K.; Naito, H.; Kawakami, K.; Mochizuki, A.; Nagata, T.; Suzuki, M.; Kanno, H.; Takemura, M.; Ohta, T. Design, synthesis and SAR of novel ethylenediamine and phenylenediamine derivatives as factor Xa inhibitors (2011), Bioorg. Med. Chem. Lett., 21, 2133-2140.
[Lee 2010] Lee, C.J.; Wu, S.; Eun, C.; Pedersen, L.G. A revisit to the one form kinetic model of prothrombinase (2010), Biophys. Chem., 149, 28-33.
[Kroh 2011] Kroh, H.K.; Panizzi, P.; Tchaikovski, S.; Baird, T.R.; Wei, N.; Krishnaswamy, S.; Tans, G.; Rosing, J.; Furie, B.; Furie, B.C.; Bock, P.E. Active site-labeled prothrombin inhibits prothrombinase in vitro and thrombosis in vivo (2011), J. Biol. Chem., 286, 23345-23356.
[Majumder 2011] Majumder, R.; Liang, X.; Quinn-Allen, M.A.; Kane, W.H.; Lentz, B.R. Modulation of prothrombinase assembly and activity by phosphatidylethanolamine (2011), J. Biol. Chem., 286, 35535-35542.
[Pinto 2010] Pinto, D.; Smallheer, J.; Cheney, D.; Knabb, R.; Wexler, R. Factor Xa inhibitors: Next-generation antithrombotic agents (2010), J. Med. Chem., 53, 6243-6274.
[Al-Horani 2011] Al-Horani, R.A.; Liang, A.; Desai, U.R. Designing nonsaccharide, allosteric activators of antithrombin for accelerated inhibition of factor Xa (2011), J. Med. Chem., 54, 6125-6138.
[Kim 2010] Kim, P.Y.; Nesheim, M.E. Down regulation of prothrombinase by activated protein C during prothrombin activation (2010), Thromb. Haemost., 104, 61-70.
[Koklic 2014] Koklic, T.; Majumder, R.; Lentz, B.R. Ca2+ switches the effect of PS-containing membranes on Factor Xa from activating to inhibiting: implications for initiation of blood coagulation (2014), Biochem. J., 462, 591-601.
[Griffiths 2013] Griffiths, A.E.; Wintermute, J.; Newell-Caito, J.L.; Fay, P.J. Residues flanking scissile bonds in Factor VIII modulate rates of cleavage and proteolytic activation catalyzed by Factor Xa (2013), Biochemistry, 52, 8060-8068.
[Loevgren 2013] Loevgren, A. Recombinant snake venom prothrombin activators (2013), Bioengineered, 4, 153-157.
[Ishihara 2015] Ishihara, T.; Koga, Y.; Iwatsuki, Y.; Hirayama, F. Identification of potent orally active factor Xa inhibitors based on conjugation strategy and application of predictable fragment recommender system (2015), Bioorg. Med. Chem., 23, 277-289.
[Lechtenberg 2013] Lechtenberg, B.C.; Murray-Rust, T.A.; Johnson, D.J.; Adams, T.E.; Krishnaswamy, S.; Camire, R.M.; Huntington, J.A. Crystal structure of the prothrombinase complex from the venom of Pseudonaja textilis (2013), Blood, 122, 2777-2783.
[Ivanciu 2014] Ivanciu, L.; Krishnaswamy, S.; Camire, R.M. New insights into the spatiotemporal localization of prothrombinase in vivo (2014), Blood, 124, 1705-1714.
[Boehm 2013] Boehm, A.; Floesser, A.; Ermler, S.; Fender, A.C.; Lueth, A.; Kleuser, B.; Schroer, K.; Rauch, B.H. Factor-Xa-induced mitogenesis and migration require sphingosine kinase activity and S1P formation in human vascular smooth muscle cells (2013), Cardiovasc. Res., 99, 505-513.
[Bukowska 2013] Bukowska, A.; Zacharias, I.; Weinert, S.; Skopp, K.; Hartmann, C.; Huth, C.; Goette, A. Coagulation factor Xa induces an inflammatory signalling by activation of protease-activated receptors in human atrial tissue (2013), Eur. J. Pharmacol., 718, 114-123.
[Hollborn 2012] Hollborn, M.; Kohen, L.; Werschnik, C.; Tietz, L.; Wiedemann, P.; Bringmann, A. Activated blood coagulation factor X (FXa) induces angiogenic growth factor expression in human retinal pigment epithelial cells (2012), Invest. Ophthalmol. Vis. Sci., 53, 5930-5939.
[Nguyen 2014] Nguyen, C.N.; Cruz, A.; Gilson, M.K.; Kurtzman, T. Thermodynamics of Water in an Enzyme Active Site: Grid-based hydration analysis of coagulation factor Xa (2014), J. Chem. Theory Comput., 10, 2769-2780.
[Al-Sallami 2015] Al-Sallami, H.S.; Medlicott, N.J. Investigation of an anti-activated factor X (anti-Xa) assay for the quantification of enoxaparin in human plasma (2015), J. Pharm. Pharmacol., 67, 209-214.
[Henry 2014] Henry, B.L.; Desai, U.R. Sulfated low molecular weight lignins, allosteric inhibitors of coagulation proteinases via the heparin binding site, significantly alter the active site of thrombin and factor Xa compared to heparin (2014), Thromb. Res., 134, 1123-1129.
[Oe 2016] Oe, Y.; Hayashi, S.; Fushima, T.; Sato, E.; Kisu, K.; Sato, H.; Ito, S.; Takahashi, N. Coagulation factor Xa and protease-activated receptor 2 as novel therapeutic targets for diabetic nephropathy (2016), Arterioscler. Thromb. Vasc. Biol., 36, 1525-1533 .
[Koklic 2015] Koklic, T.; Chattopadhyay, R.; Majumder, R.; Lentz, B.R. Factor Xa dimerization competes with prothrombinase complex formation on platelet-like membrane surfaces (2015), Biochem. J., 467, 37-46 .
[Dhar 2018] Dhar, A.; Sadiq, F.; Anstee, Q.M.; Levene, A.P.; Goldin, R.D.; Thursz, M.R. Thrombin and factor Xa link the coagulation system with liver fibrosis (2018), BMC Gastroenterol., 18, 60 .
[Yang 2015] Yang, J.; Su, G.; Ren, Y.; Chen, Y. Synthesis of 3,4-diaminobenzoyl derivatives as factor Xa inhibitors (2015), Eur. J. Med. Chem., 101, 41-51 .
[Ilin 2019] Ilin, I.; Lipets, E.; Sulimov, A.; Kutov, D.; Shikhaliev, K.; Potapov, A.; Krysin, M.; Zubkov, F.; Sapronova, L.; Ataullakhanov, F.; Sulimov, V. New factor Xa inhibitors based on 1,2,3,4-tetrahydroquinoline developed by molecular modelling (2019), J. Mol. Graph. Model., 89, 215-224 .
[Pryzdial 2016] Pryzdial, E.L.; Meixner, S.C.; Talbot, K.; Eltringham-Smith, L.J.; Baylis, J.R.; Lee, F.M.; Kastrup, C.J.; Sheffield, W.P. Thrombolysis by chemically modified coagulation factor Xa (2016), J. Thromb. Haemost., 14, 1844-1854 .
[Verhoef 2017] Verhoef, D.; Visscher, K.M.; Vosmeer, C.R.; Cheung, K.L.; Reitsma, P.H.; Geerke, D.P.; Bos, M.H.A. Engineered factor Xa variants retain procoagulant activity independent of direct factor Xa inhibitors (2017), Nat. Commun., 8, 528 .
[Gera 2018] Gera, O.; Bushi, D.; Ben Shimon, M.; Artan-Furman, A.; Harnof, S.; Maggio, N.; Dori, A.; Chapman, J.; Shavit-Stein, E. Local regulation of thrombin activity by factor Xa in peripheral nerve Schwann cells (2018), Neuroscience, 371, 445-454 .
[Yegneswaran 2015] Yegneswaran, S.; Banerjee, Y.; Fernandez, J.A.; Deguchi, H.; Griffin, J.H. Lyso-sulfatide binds factor Xa and inhibits thrombin generation by the prothrombinase complex (2015), PLoS ONE, 10, e0135025 .